Organism: Saccharomyces cerevisiae S288C
EC: 1.11.1.6
Location: Cytoplasm
General function: Involved in catalase activity
Specific function: Occurs in almost all aerobically respiring organisms and serves to protect cells from the toxic effects of hydrogen peroxide

Reactions:
Hydrogen peroxide => water + oxygen

Pathways:
Stress-activated signalling pathways: high osmolarity test 1 (PW002773); Tryptophan metabolism (PW002442); Methane metabolism (ec00680); Tryptophan metabolism (ec00380)

Metabolites:
Hydrogen peroxide; water; oxygen

Gene Ontology:
Function: transition metal ion binding; iron ion binding; heme binding; antioxidant activity; peroxidase activity; catalase activity; binding; ion binding; cation binding; metal ion binding
Process: oxidation reduction; response to stimulus; response to stress; response to oxidative stress; metabolic process

References:
PMID 3536508, PMID 9169869, PMID 2423850, PMID 9038161, PMID 14562095, PMID 14562106, PMID 15905473, PMID 18407956

Protein: Catalase T (CTT1, YGR088W, UniProt P06115)